Curated chemical-gene interactions, Comparative Toxicogenomics Database
Organism: Sus scrofa

Effects on cell and tissue processes:
- [the compound co-treated with fumonisin B2 co-treated with fumonisin B1] results in decreased cellular metabolic process, in Intestines, Epithelial Cells, Cell Line (PMID 37955343)
- Resveratrol inhibits the reaction [[the compound co-treated with fumonisin B2 co-treated with fumonisin B1] results in decreased cellular metabolic process], in Intestines, Epithelial Cells, Cell Line (PMID 37955343)

Compound: fumonisin B3 (MeSH C073063)
